Curated chemical-gene interactions, Comparative Toxicogenomics Database
Organism: Tribolium confusum

The compound results in decreased activity of protein:
- ACHE (PMID 20109441)

Compound: methanethiosulfonate (MeSH C074502)
